Organism: Homo sapiens
Cofactors: Calcium
EC: 2.3.2.13

## Function
Factor XIII is activated by thrombin and calcium ion to a transglutaminase that catalyzes the formation of gamma-glutamyl-epsilon-lysine cross-links between fibrin chains, thus stabilizing the fibrin clot. Also cross-link alpha-2-plasmin inhibitor, or fibronectin, to the alpha chains of fibrin.

Enzyme or complex: Coagulation factor XIII A chain (F13A1, UniProt P00488)